reactive oxygen species degradation

Organisms with evidence: Homo sapiens, Arabidopsis thaliana, Escherichia coli str. K-12 substr. MG1655, Burkholderia sp. AK-5, Mycobacterium tuberculosis H37Rv, [Candida] boidinii
Source: MetaCyc

Identifier: DETOX1-PWY-1
Synonyms: removal of superoxide radicals
Pathway class: Reactive Oxygen Species Degradation
Sub-pathways: superoxide radicals degradation
Expected taxonomic range: Bacteria; Archaea; Eukaryota
Key reactions: glutathione peroxidase

Reaction steps:
1. 2 superoxide + 2 H+ => hydrogen peroxide + oxygen (EC 1.15.1.1; SUPEROX-DISMUT-RXN)
   enzyme: superoxide dismutase [Homo sapiens], encoded by SOD1 (P00441); located in cytoplasm
   enzyme: superoxide dismutase [Homo sapiens], encoded by SOD2 (P04179); located in mitochondrion
   enzyme: superoxide dismutase [Arabidopsis thaliana], encoded by FSD2 (At5g51100), FSD1, CSD2; located in chloroplast
   enzyme: superoxide dismutase, gene not recorded (protein superoxide dismutase (Fe))
   enzyme: superoxide dismutase [Escherichia coli], encoded by sodC (b1646); cofactors: Cu2+; inhibited by diethyldithiocarbamate, cyanide; located in periplasm (sensu Gram-negative Bacteria)
   enzyme: superoxide dismutase [Homo sapiens], encoded by SOD3 (P08294); located in extracellular space
   enzyme: superoxide dismutase [Arabidopsis thaliana], encoded by CSD1 (At1g08830); located in cytosol
   enzyme: superoxide dismutase [Escherichia coli], encoded by sodB (b1656); cofactors: Fe3+; inhibited by hydrogen peroxide, azide; located in cytosol
   enzyme: superoxide dismutase [Burkholderia sp. AK-5], encoded by AB518002 (D3KVM5); inhibited by azide, cyanide, hydrogen peroxide, o-phenanthroline, Ni2+, Ag+
   enzyme: superoxide dismutase [Escherichia coli], encoded by sodA (b3908); cofactors: Mn2+; inhibited by azide; located in cytosol
   enzyme: superoxide dismutase [Arabidopsis thaliana], encoded by FSD3
   enzyme: superoxide dismutase [Arabidopsis thaliana], encoded by CSD3; located in peroxisome
   enzyme: superoxide dismutase [Arabidopsis thaliana], encoded by MSD1; located in mitochondrion
2. 2 hydrogen peroxide => 2 H2O + oxygen (EC 1.11.1.6, 1.11.1.21; CATAL-RXN)
   enzyme: catalase [Escherichia coli], encoded by katG (b3942); cofactors: protoheme; located in cytosol
   enzyme: catalase [Arabidopsis thaliana], encoded by CAT2 (At4g35090), CAT1, CAT3
   enzyme: catalase [Escherichia coli], encoded by adeD (b3665); cofactors: Fe2+; located in cytosol
   enzyme: catalase [Mycobacterium tuberculosis], encoded by katG (Rv1908c); cofactors: heme b; located in inner membrane (sensu Actinobacteria), cytosol, cell wall (sensu Actinobacteria), extracellular space
   enzyme: catalase [Homo sapiens], encoded by CAT (P04040)
   enzyme: catalase, gene not recorded (protein CAT3 subunit)
   enzyme: catalase [Escherichia coli], encoded by katE (b1732); cofactors: heme d; inhibited by cyanide; located in cytosol
   enzyme: catalase [Candida boidinii], encoded by CTA1 (Q96VB8)
3. 2 glutathione + hydrogen peroxide => glutathione disulfide + 2 H2O (EC 1.11.1.9; GLUTATHIONE-PEROXIDASE-RXN)
   enzyme: glutathione peroxidase [Homo sapiens], encoded by GPX2 (P18283)
   enzyme: glutathione peroxidase [Homo sapiens], encoded by GPX3 (P22352); cofactors: selenide, L-selenocysteine; inhibited by Cu2+, Zn2+, Hg2+
   enzyme: glutathione peroxidase [Escherichia coli], encoded by btuE (b1710); located in periplasm (sensu Gram-negative Bacteria)
   enzyme: glutathione peroxidase [Homo sapiens], encoded by GPX1 (P07203); activated by Se0
4. hydrogen peroxide + Fe2+ => hydroxyl radical + OH- + Fe3+ (RXN-12540; spontaneous)

Genes (26): SOD1, SOD2, FSD2, sodC, SOD3, CSD1, sodB, AB518002, sodA, FSD1, FSD3, CSD2, CSD3, MSD1, katG, CAT2, adeD, CAT, katE, CTA1, CAT1, CAT3, GPX2, GPX3, btuE, GPX1
